Saccharomyces cerevisiae S288C: enzymatic reactions outside pathways, EC 3.3

Source: YeastCyc

Reactions:
- (9Z,15Z)-12,13-epoxy-octadeca-9,15-dienoate + H2O => (9Z,15Z)-12,13-dihydroxyoctadeca-9,15-dienoate (EC 3.3.2.10; RXN-12142)
   enzyme: bifunctional aminopeptidase/epoxide hydrolase, encoded by LAP2 (YNL045W)
   enzyme: epoxide hydrolase, encoded by YNR064C
- (12Z,15Z)-9,10-epoxyoctadeca-12,15-dienoate + H2O => (12Z,15Z)-9,10-dihydroxyoctadeca-12,15-dienoate (EC 3.3.2.10; RXN-12141)
   enzyme: bifunctional aminopeptidase/epoxide hydrolase, encoded by LAP2 (YNL045W)
   enzyme: epoxide hydrolase, encoded by YNR064C
- (9Z,12Z)-15,16-epoxyoctadeca-9,12-dienoate + H2O => (9Z,12Z)-15,16-dihydroxyoctadeca-9,12-dienoate (EC 3.3.2.10; RXN-12140)
   enzyme: bifunctional aminopeptidase/epoxide hydrolase, encoded by LAP2 (YNL045W)
   enzyme: epoxide hydrolase, encoded by YNR064C
- vernolate + H2O => (9Z)-12,13-dihydroxyoctadeca-9-enoate (EC 3.3.2.10; RXN-12134)
   enzyme: bifunctional aminopeptidase/epoxide hydrolase, encoded by LAP2 (YNL045W)
   enzyme: epoxide hydrolase, encoded by YNR064C
- H2O + leukotriene A4 => leukotriene B4 (EC 3.3.2.6; LEUKOTRIENE-A4-HYDROLASE-RXN)
   enzyme: leukotriene A4 hydrolase, encoded by LAP2 (YNL045W)
